A biochemical reaction

## Equation
Methyl aklanonate <=> Aklaviketone

## Compounds
* Methyl aklanonate (C12422, C22H18O8)
* Aklaviketone (C12423, C22H18O8)

## Substrate-product pairs
* Methyl aklanonate / Aklaviketone (RC02684)

## Pathways
* Biosynthesis of type II polyketide products (map01057)
* Metabolic pathways (map01100)
* Biosynthesis of secondary metabolites (map01110)

## Modules
* Nogalavinone/aklavinone biosynthesis, deoxynogalonate/deoxyaklanonate => nogalavinone/aklavinone (M00781)

Name of this reaction: aklaviketone lyase (ring-opening)
KEGG reaction R06681
Also called: methyl aklanonate cyclase

## Enzymes
* aklanonic acid methyl ester cyclase (EC 5.5.1.23)

## Orthologs
* nogalonic acid methyl ester cyclase / aklanonic acid methyl ester cyclase (snoaL, dnrD, K15943)

## Cross-references
* RHEA: 37882
